DNA replication terminus site-binding protein
KEGG ortholog K10748
Symbol: tus, tau

[Functional classification]
- KEGG Orthology (KO) > Brite Hierarchies > Protein families: genetic information processing > DNA replication proteins
- DNA replication proteins > Prokaryotic type > DNA Replication Termination Factors > Terminus site-binding protein

[Genes in model organisms]
- Escherichia coli K-12 MG1655: tus

[References]
- Neylon C et al. Replication termination in Escherichia coli: structure and antihelicase activity of the Tus-Ter complex. Microbiol Mol Biol Rev 69:501-26 (2005) doi:10.1128/MMBR.69.3.501-526.2005
